Isoniazid
organism not stated, Comparative Toxicogenomics Database, MeSH D007538

Isoniazid results in decreased activity of protein:
- CYP2E1 (PMID 7710944)

Isoniazid results in increased activity of:
- CYP2E1 (PMID 12803597)

Isoniazid results in increased expression of:
- CYP2E1 (PMID 15890479)

Interactions in context:
- NAT2 protein affects the metabolism of Isoniazid (PMID 15855489)
- NAT2 protein polymorphism affects the susceptibility to Isoniazid (PMID 15855489)
- NAT2 protein results in increased metabolism of Isoniazid (PMID 17950035)

Effects on cell and tissue processes:
- Isoniazid metabolite results in increased protein modification process (PMID 28950056)
